Organism: Homo sapiens
Cofactors: Fe3+
EC: 1.13.11.31; 3.3.2.-

## Reactions catalysed
Arachidonic acid + Oxygen => 12(S)-HPETE

## Function
Oxygenase and 14,15-leukotriene A4 synthase activity.

Enzyme or complex: Arachidonate 12-lipoxygenase, 12S-type (ALOX12, UniProt P18054)